Receptor: Ptprj
Organism: Mus musculus
Protein name: Receptor-type tyrosine-protein phosphatase eta

Ligands in cell-cell communication lists:
- Thbs1 (Thrombospondin-1): listed by Baccin 2020, CellTalkDB, ConnectomeDB2025, LIANA mouse consensus; inferred from the human pair; ecm ligand; curators' verdict: correct; PMID 27149518, 22308318
- Sdc2 (Syndecan-2): listed by Baccin 2020, ConnectomeDB2025, LIANA mouse consensus; inferred from the human pair; membrane ligand; curators' verdict: correct; PMID 21813734
- Cdh1 (Cadherin-1): listed by CellTalkDB, ConnectomeDB2025; inferred from the human pair; PMID 28926625
- Ctnnb1 (Catenin beta-1): listed by Ding 2016